Regulog: SahR - Rhizobiales
Species: Rhizobiales
Database: RegPrecise 3
Biological process: Methionine metabolism
Effector: S-adenosylhomocysteine
Regulator family: ArsR
Regulator type: Transcription factor
Regulation mode: repressor
Genomes: Mesorhizobium loti MAFF303099 (5 genes); Rhizobium sp. NGR234 (6 genes); Brucella melitensis 16M (4 genes); Xanthobacter autotrophicus Py2 (4 genes); Agrobacterium tumefaciens str. C58 (Cereon) (5 genes); Rhizobium leguminosarum bv. viciae 3841 (5 genes); Mesorhizobium sp. BNC1 (4 genes); Sinorhizobium meliloti 1021 (6 genes); Rhizobium etli CFN 42 (5 genes); Azorhizobium caulinodans ORS 571 (4 genes)
Most common sites: ACATAAAGATATCTTTATGT, ATATAAAGATATATTTATGT, ACATAAACATATCTTTATGT, ACATAAAGATATCTTTATAT, ACATAAAGACTTCTTTATAT, ATATAAAGACCTCTTTATAT

Regulated gene orthologs, most conserved first:
- ahcY (Adenosylhomocysteinase (EC 3.3.1.1)): 10 of 10 genomes (mll5088, NGR_c33880, BMEI2029, Xaut_0186, Atu0029, RL0031, Meso_3576, SMc02755, RHE_CH00031, AZC_4042)
- sahR (Transcriptional regulator of methionine metabolism, ArsR family): 10 of 10 genomes (mll1589, NGR_c21320, BMEI0558, Xaut_2830, Atu2124, RL3332, Meso_2029, SMc01842, RHE_CH02872, AZC_4339)
- metF (5,10-methylenetetrahydrofolate reductase (EC 1.5.1.20)): 10 of 10 genomes (mll1587, NGR_c21310, BMEI0559, Xaut_2831, Atu2123, RL3331, Meso_2028, SMc01843, RHE_CH02871, AZC_4340)
- metH (5-methyltetrahydrofolate--homocysteine methyltransferase (EC 2.1.1.13)): 9 of 10 genomes (NGR_c30540, BMEI1759, Xaut_2832, Atu2155, RL3362, Meso_0328, SMc03112, RHE_CH02901, AZC_4341)
- metK (S-adenosylmethionine synthetase (EC 2.5.1.6)): 5 of 10 genomes (NGR_c00480, Atu0362, RL0389, SMc01109, RHE_CH00370)
- bhmT (Betaine--homocysteine S-methyltransferase (EC 2.1.1.5)): 3 of 10 genomes (mlr1220, NGR_c18290, SMc04325)
- metH2 (5-methyltetrahydrofolate S-homocysteine methyltransferase): 1 of 10 genomes (mlr1243)
